Organism: Lactobacillus delbrueckii subsp. bulgaricus ATCC BAA-365
Source: RegPrecise 3
Regulator type: Transcription factor
Size: 4 genes in 4 operons
Method: comparative genomics reconstruction; positions are relative to the first gene's start codon

Regulated operons:
Operon LBA0143
  Site: AAACTGGTATAGGCTATTTT at -85 (score 4.6)
  LBA0143 (LBUL_0170): Maltodextrin glucosidase (EC 3.2.1.20)
Operon PF00248
  Sites: ATATTGGTATAGTCCATTTT at -166 (score 5.7); GTCAAGGTCTAGACCGATAA at -127 (score 4.5)
  PF00248 (LBUL_2009): Oxidoreductase, aldo/keto reductase family
Operon nagB
  Sites: TTATCGGTCTAGACCTTGAC at -92 (score 4.5); AAAATGGACTATACCAATAT at -53 (score 5.7)
  nagB (LBUL_2010): Glucosamine-6-phosphate deaminase (EC 3.5.99.6)
Operon glmS
  Site: AAATTGAACTAGACCAAAGG at -29 (score 4.7)
  glmS (LBUL_0440): Glucosamine--fructose-6-phosphate aminotransferase [isomerizing] (EC 2.6.1.16)

Regulon: NagR regulon
Biological process: N-acetylglucosamine utilization
Effector: N-acetylglucosamine-6-phosphate
Regulator family: GntR/Others
Regulator locus tag: LBUL_0399
Regulog: NagR - Lactobacillaceae
